Organism: Homo sapiens
Source: PhosphoSitePlus kinase-substrate dataset
Notation: residue and position, then seven residues on each side, with modifiable residues in lower case

Substrates (4):
- POLR2A (RNA polymerase II subunit A): S1616 TPQSPSysPtsPsYS in RNA_pol_Rpb1_R (in vitro); S1619 SPSysPtsPsYSPTS in RNA_pol_Rpb1_R (in vitro)
- EIF4B (eukaryotic translation initiation factor 4B): S406 RPRERHPsWRsEEtQ (in vivo and in vitro); S422 RERsRtGsEssQtGt (in vivo)
- EIF4EBP1 (eukaryotic translation initiation factor 4E binding protein 1): S65 FLMECrNsPVtktPP in eIF_4EBP (in vivo); T70 rNsPVtktPPRDLPt in eIF_4EBP (in vivo); T46 GGtLFsttPGGtRII in eIF_4EBP (in vivo and in vitro)
- SERINC5 (serine incorporator 5): S360 ARCCFCFsPGGEDTE in Serinc (in vivo and in vitro)

Kinase: CDK13 (cyclin dependent kinase 13)
